Ortholog: ADP-ribosylation factor-like protein 2
KEGG ortholog K07943
Symbol: ARL2

[Diseases]
* Microcornea, rod-cone dystrophy, cataract, and posterior staphyloma (H02794)

[Functional classification]
* KEGG Orthology (KO) > Brite Hierarchies > Protein families: genetic information processing > Chromosome and associated proteins
* KEGG Orthology (KO) > Brite Hierarchies > Protein families: signaling and cellular processes > GTP-binding proteins
* Chromosome and associated proteins > Eukaryotic type > Centrosome formation proteins > Other centrosome associated proteins
* GTP-binding proteins > Small (monomeric) G-proteins > Arf/Sar Family > Arl2/Arl3

[Genes in model organisms]
* Homo sapiens (human): ARL2
* Mus musculus (house mouse): Arl2
* Drosophila melanogaster (fruit fly): Arl2
* Caenorhabditis elegans (nematode): evl-20
* Saccharomyces cerevisiae (budding yeast): CIN4
* Arabidopsis thaliana (thale cress): TTN5
* Rattus norvegicus (rat): Arl2
* Danio rerio (zebrafish): arl2
* Schizosaccharomyces pombe (fission yeast): alp41
* Oryza sativa japonica (Japanese rice): 4329193

[Cross-references]
* GO: 0005095

[References]
* Zhou C et al. Arl2 and Arl3 regulate different microtubule-dependent processes. Mol Biol Cell 17:2476-87 (2006) doi:10.1091/mbc.E05-10-0929
